Relations of Homo sapiens ZNF440 in Comparative Toxicogenomics Database, through Pathway Commons
This database curates links between chemicals and genes. Its gene-to-gene pairs are inferred by rule, often only because both genes are linked to the same chemical, so the cited papers may not show a direct effect.

ZNF440 is affected by CGP 52608 [PMID 28238834]; Resveratrol [PMID 23557933]; acrylamide [PMID 32763439]; aflatoxin B1 [PMID 21641981]; benzo[a]pyrene [PMID 20106945, 21632981, 27901495]; cyclosporin A [PMID 20106945]; dicrotophos [PMID 28302478]; lead(0) [PMID 28903495]; paracetamol [PMID 22230336]; quercetin [PMID 21632981]; resorcinol [PMID 22623647]; sunitinib [PMID 31533062]; urethane [PMID 28818685].
ZNF440 is in a complex with RORA.